hsa-miR-4657
Homo sapiens, miRTarBase

Content: experimentally tested microRNA to target interactions; genes are those of the organism named

Weak evidence from HITS-CLIP, PMID 19536157 (1):
- CDH7 (cadherin 7)

Weak evidence from HITS-CLIP, PMID 23313552 (2):
- PTPN14 (protein tyrosine phosphatase non-receptor type 14)
- XPO6 (exportin 6)

Weak evidence from HITS-CLIP, PMID 23824327 (3):
- ATMIN (ATM interactor)
- CCDC149 (coiled-coil domain containing 149)
- THBS2 (thrombospondin 2)

Weak evidence from PAR-CLIP, PMID 20371350 (7):
- CCDC6 (coiled-coil domain containing 6)
- ENTPD1 (ectonucleoside triphosphate diphosphohydrolase 1)
- FIGNL1 (fidgetin like 1)
- PCARE (photoreceptor cilium actin regulator)
- PEG10 (paternally expressed 10)
- PTAR1 (protein prenyltransferase alpha subunit repeat containing 1)
- SESN3 (sestrin 3)

Weak evidence from PAR-CLIP, PMID 21572407 (12):
- RNF217 (ring finger protein 217)
- LAPTM4A (lysosomal protein transmembrane 4 alpha)
- INCENP (inner centromere protein)
- TMEM97 (transmembrane protein 97)
- KYAT3 (kynurenine aminotransferase 3)
- TXLNA (taxilin alpha)
- CA8 (carbonic anhydrase 8 (inactive))
- PABIR2 (PABIR family member 2)
- OCLN (occludin)
- TRPC3 (transient receptor potential cation channel subfamily C member 3)
- UBXN2B (UBX domain protein 2B)
- SRSF11 (serine and arginine rich splicing factor 11)

Weak evidence from PAR-CLIP, PMID 22012620 (4):
MYCN, SULT1B1, ZNF76, ITGB3BP

Weak evidence from PAR-CLIP, PMID 22100165 (1):
- LRWD1 (leucine rich repeats and WD repeat domain containing 1)

Weak evidence from PAR-CLIP, PMID 23446348 (15):
- BCL2L13 (BCL2 like 13)
- UBE2D3 (ubiquitin conjugating enzyme E2 D3)
- SHISA9 (shisa family member 9)
- FAM241A (family with sequence similarity 241 member A)
- CREBL2 (cAMP responsive element binding protein like 2)
- PALM2AKAP2 (PALM2 and AKAP2 fusion)
- GTF2A1 (general transcription factor IIA subunit 1)
- ZNF207 (zinc finger protein 207)
- SBNO1 (strawberry notch homolog 1)
- DDI2 (DDI proteasomal shuttling factor 2)
- HNRNPA0 (heterogeneous nuclear ribonucleoprotein A0)
- RBM22 (RNA binding motif protein 22)
- RAB32 (RAB32, member RAS oncogene family)
- RAN (RAN, member RAS oncogene family)
- COX20 (cytochrome c oxidase assembly factor COX20)

Weak evidence from PAR-CLIP, PMID 23592263 (16):
ARID5B, ASAH2, BTG2, CRCP, DNAJC10, GPR137C, NUFIP2, POLQ, POTED, PRKAA1, SHOC2, SOD2, SRP9, STOML3, STYX, ZNF101

Weak evidence from PAR-CLIP, PMID 24398324 (4):
DNAJB9 HSPB8 OVOL1 SMCR8

Weak evidence from PAR-CLIP, PMID 26701625 (6):
- SMTN (smoothelin)
- SHANK3 (SH3 and multiple ankyrin repeat domains 3)
- LUZP1 (leucine zipper protein 1)
- HDGF (heparin binding growth factor)
- RAB11FIP4 (RAB11 family interacting protein 4)
- CDK6 (cyclin dependent kinase 6)

Weak evidence from PAR-CLIP, PMID 27292025 (1):
NACC1
